Type: protein
Organism: Homo sapiens

Targets:
- [this protein] up-regulates Epithelial-mesenchymal_transition (phenotype) (indirect). PMID 21632553
- [this protein] up-regulates the activity of A4/b1 integrin (complex) by binding. PMID 24694599
- [this protein] up-regulates the activity of A6/b1 integrin (complex) by binding. PMID 24694599
- [this protein] up-regulates the activity of ALK by binding. PMID 24694599
- [this protein] up-regulates the activity of CSPG5 by binding. PMID 24694599
- [this protein] up-regulates the activity of LRP1 by binding. PMID 39349474
- [this protein] up-regulates the activity of NCL by binding. PMID 41570933
- [this protein] up-regulates the activity of NOTCH2 by binding. PMID 21632553
- [this protein] up-regulates NOTCH2 by binding. PMID 18469519
- [this protein] up-regulates the activity of SDC1 by binding. PMID 41570933
- [this protein] up-regulates the activity of SDC3 by binding. PMID 24659893
- [this protein] down-regulates the activity of PTPRZ1 by binding. PMID 41570933
- [this protein] up-regulates the activity of STAT3 by phosphorylation. PMID 20431264
- [this protein] increases the expression of CXCL8 by transcriptional regulation (indirect). PMID 20431265

Regulator: MDK
Identifier: P21741
Protein name: Midkine